Uroporphyrinogen-III synthase (hemD, PA5259); also called UROS, Hydroxymethylbilane hydrolyase [cyclizing], Uroporphyrinogen-III cosynthase

Organism: Pseudomonas aeruginosa PAO1
General function: Involved in uroporphyrinogen-III synthase activity
Specific function: Catalyzes cyclization of the linear tetrapyrrole, hydroxymethylbilane, to the macrocyclic uroporphyrinogen III

Metabolites:
Hydroxymethylbilane; Uroporphyrinogen III; Water

Gene Ontology:
Function: carbon-oxygen lyase activity; catalytic activity; hydro-lyase activity; lyase activity; uroporphyrinogen-III synthase activity
Process: biosynthetic process; cellular biosynthetic process; heterocycle biosynthetic process; metabolic process; tetrapyrrole biosynthetic process